Reactions and enzymes of one metabolic pathway
1. N6-dimethylallyladenine + acceptor + H2O = adenine + 3-methylbut-2-enal + reduced acceptor
   enzyme: cytokinin dehydrogenase (EC 1.5.99.12) [Arabidopsis thaliana CKX1, CKX2, CKX3, CKX4, CKX5, CKX6, CKX7]
   note: natural substrates
   ids: KEGG R05708; MetaCyc 1.5.99.12-RXN; SABIO-RK 5304; BRENDA BR29454
2. UDP-glucose + cis-zeatin = UDP + O-beta-D-glucosyl-cis-zeatin
   enzyme: trans-zeatin O-beta-D-glucosyltransferase (EC 2.4.1.203); cis-zeatin O-beta-D-glucosyltransferase (EC 2.4.1.215)
   note: natural substrates
   ids: KEGG R07260; MetaCyc RXN-4735; SABIO-RK 8782; BRENDA BR29478
3. UDP-glucose + trans-zeatin = UDP + O-beta-D-glucosyl-trans-zeatin
   enzyme: trans-zeatin O-beta-D-glucosyltransferase (EC 2.4.1.203)
   note: natural substrates
   ids: KEGG R02118; MetaCyc RXN-4723; SABIO-RK 9235; BRENDA BR47514
4. Dihydrozeatin + UDP-glucose <=> Dihydrozeatin-O-glucoside + UDP
   enzyme:  (EC 2.4.1)
   note: natural substrates
   ids: KEGG R08076; MetaCyc RXN-4726
5. dimethylallyl diphosphate + AMP = diphosphate + N6-(dimethylallyl)adenosine 5'-phosphate
   enzyme: adenylate dimethylallyltransferase (ADP/ATP-dependent) (EC 2.5.1.112) [Arabidopsis thaliana IPT1, IPT3, IPT4, IPT5, IPT6, IPT7, IPT8]; adenylate dimethylallyltransferase (EC 2.5.1.27) [Arabidopsis thaliana IPT1]
   note: natural substrates
   ids: KEGG R04038; MetaCyc RXN-4307; SABIO-RK 3773; BRENDA BR44282
6. dimethylallyl diphosphate + ADP = diphosphate + N6-(dimethylallyl)adenosine 5'-diphosphate
   enzyme: adenylate dimethylallyltransferase (ADP/ATP-dependent) (EC 2.5.1.112) [Arabidopsis thaliana IPT1, IPT3, IPT4, IPT5, IPT6, IPT7, IPT8]; adenylate dimethylallyltransferase (EC 2.5.1.27) [Arabidopsis thaliana IPT1]
   note: natural substrates
   ids: KEGG R08052; MetaCyc RXN-4305; SABIO-RK 7651; BRENDA BR50802
7. dimethylallyl diphosphate + ATP = diphosphate + N6-(dimethylallyl)adenosine 5'-triphosphate
   enzyme: adenylate dimethylallyltransferase (ADP/ATP-dependent) (EC 2.5.1.112) [Arabidopsis thaliana IPT1, IPT3, IPT4, IPT5, IPT6, IPT7, IPT8]; adenylate dimethylallyltransferase (EC 2.5.1.27) [Arabidopsis thaliana IPT1]
   note: natural substrates
   ids: KEGG R08051; MetaCyc RXN-4303; SABIO-RK 7652; BRENDA BR50803
8. Dimethylallyl diphosphate + tRNA adenine <=> Diphosphate + tRNA containing 6-isopentenyladenosine
   enzyme: tRNA dimethylallyltransferase (EC 2.5.1.75) [Homo sapiens TRIT1; Mus musculus Trit1; Saccharomyces cerevisiae S288C MOD5; Escherichia coli K-12 miaA; Arabidopsis thaliana IPT2, IPT9; Bacillus subtilis subsp. subtilis str. 168 miaA]
   note: natural substrates, generic, nucleotide
   ids: KEGG R01122
9. UDP-alpha-D-glucose + trans-zeatin = UDP + trans-zeatin 7-beta-D-glucoside
   enzyme:  (EC 2.4.1); cytokinin 7-beta-glucosyltransferase (EC 2.4.1.118)
   note: natural substrates
   ids: KEGG R08075; SABIO-RK 13126; BRENDA BS356090
10. UDP-D-xylose + zeatin = UDP + O-beta-D-xylosylzeatin
   enzyme: trans-zeatin O-beta-D-glucosyltransferase (EC 2.4.1.203); zeatin O-beta-D-xylosyltransferase (EC 2.4.2.40)
   note: natural substrates
   ids: KEGG R02119; MetaCyc ZEATIN-O-BETA-D-XYLOSYLTRANSFERASE-RXN; SABIO-RK 2109,9368; BRENDA BR47530
11. S-adenosyl-L-methionine + N6-(DELTA2-isopentenyl)-adenine = S-methyl-5'-thioadenosine + discadenine
   enzyme: discadenine synthase (EC 2.5.1.24)
   note: natural substrates
   ids: KEGG R03726; MetaCyc DISCADENINE-SYNTHASE-RXN; BRENDA BR47538
12. N6-(Delta2-Isopentenyl)-adenine + [Reduced NADPH---hemoprotein reductase] + Oxygen <=> Zeatin + [Oxidized NADPH---hemoprotein reductase] + H2O
   enzyme: no enzyme assigned
   note: P-450 monooxygenase; natural substrates, generic, protein
   ids: KEGG R08068
13. O-acetyl-L-serine + zeatin = lupinate + acetate
   enzyme: zeatin 9-aminocarboxyethyltransferase (EC 2.5.1.50)
   note: natural substrates
   ids: KEGG R03133; MetaCyc BETA-9-CYTOKININ-ALANINE-SYNTHASE-RXN; BRENDA BR47540
14. isopentenyladenine riboside + H2O = D-ribose + N6-isopentenyladenine
   enzyme: uridine nucleosidase (EC 3.2.2.3) [Saccharomyces cerevisiae S288C URH1; Arabidopsis thaliana URH1, URH2]; adenosine nucleosidase (EC 3.2.2.7) [Arabidopsis thaliana NSH3, URH1]; no enzyme assigned
   note: natural substrates
   ids: KEGG R08072; MetaCyc RXN-4315; BRENDA BS417118
15. Isopentenyladenosine-5'-triphosphate + H2O <=> Isopentenyladenosine-5'-diphosphate + Orthophosphate
   enzyme: no enzyme assigned
   note: natural substrates
   ids: KEGG R08061; MetaCyc RXN-4309
16. Isopentenyladenosine-5'-triphosphate + [Reduced NADPH---hemoprotein reductase] + Oxygen <=> trans-Zeatin riboside triphosphate + [Oxidized NADPH---hemoprotein reductase] + H2O
   enzyme: no enzyme assigned
   note: CYP735A; natural substrates, generic, protein
   ids: KEGG R08053
17. Isopentenyladenosine-5'-diphosphate + [Reduced NADPH---hemoprotein reductase] + Oxygen <=> trans-Zeatin riboside diphosphate + [Oxidized NADPH---hemoprotein reductase] + H2O
   enzyme: no enzyme assigned
   note: CYP735A; natural substrates, generic, protein
   ids: KEGG R08054
18. N6-(delta2-Isopentenyl)-adenosine 5'-monophosphate + [Reduced NADPH---hemoprotein reductase] + Oxygen <=> trans-Zeatin riboside monophosphate + [Oxidized NADPH---hemoprotein reductase] + H2O
   enzyme: no enzyme assigned
   note: CYP735A; natural substrates, generic, protein
   ids: KEGG R08055
19. Isopentenyl adenosine + [Reduced NADPH---hemoprotein reductase] + Oxygen <=> trans-Zeatin riboside + [Oxidized NADPH---hemoprotein reductase] + H2O
   enzyme: no enzyme assigned
   note: P-450 monooxygenase; natural substrates, generic, protein
   ids: KEGG R08066
20. tRNA containing 6-isopentenyladenosine <=> cis-Prenyl-tRNA
   enzyme: no enzyme assigned
   note: natural substrates, generic, nucleotide
   ids: KEGG R08077
21. Isopentenyladenosine-5'-diphosphate + H2O <=> N6-(delta2-Isopentenyl)-adenosine 5'-monophosphate + Orthophosphate
   enzyme: no enzyme assigned
   note: natural substrates
   ids: KEGG R08062; MetaCyc RXN-4311
22. trans-Zeatin riboside triphosphate + H2O <=> trans-Zeatin riboside diphosphate + Orthophosphate
   enzyme: no enzyme assigned
   note: natural substrates
   ids: KEGG R08063; MetaCyc RXN-4310
23. trans-Zeatin riboside diphosphate + H2O <=> trans-Zeatin riboside monophosphate + Orthophosphate
   enzyme: no enzyme assigned
   note: natural substrates
   ids: KEGG R08064; MetaCyc RXN-4312
24. trans-Zeatin riboside monophosphate <=> Dihydrozeatin riboside monophosphate
   enzyme: no enzyme assigned
   note: natural substrates
   ids: KEGG R08065
25. trans-Zeatin riboside monophosphate + H2O <=> trans-Zeatin riboside + Orthophosphate
   enzyme: no enzyme assigned
   note: natural substrates
   ids: KEGG R08070
26. trans-Zeatin riboside + H2O <=> Zeatin + D-Ribose
   enzyme: no enzyme assigned
   note: natural substrates
   ids: KEGG R08073; MetaCyc RXN-4318
27. trans-Zeatin riboside <=> Dihydrozeatin riboside
   enzyme: no enzyme assigned
   note: enzyme not yet characterized   incomplete reaction; natural substrates
   ids: KEGG R08067
28. cis-Prenyl-tRNA <=> cis-Zeatin riboside monophosphate
   enzyme: no enzyme assigned
   note: natural substrates, nucleotide
   ids: KEGG R08078; MetaCyc RXN-4545
29. N6-(delta2-Isopentenyl)-adenosine 5'-monophosphate + H2O <=> Isopentenyl adenosine + Orthophosphate
   enzyme: no enzyme assigned
   note: natural substrates
   ids: KEGG R08069
30. Dihydrozeatin riboside monophosphate + H2O <=> Dihydrozeatin riboside + Orthophosphate
   enzyme: no enzyme assigned
   note: natural substrates
   ids: KEGG R08071
31. Dihydrozeatin riboside + H2O <=> Dihydrozeatin + D-Ribose
   enzyme: no enzyme assigned
   note: natural substrates
   ids: KEGG R08074
32. cis-Zeatin riboside monophosphate + H2O <=> cis-Zeatin riboside + Orthophosphate
   enzyme: no enzyme assigned
   note: natural substrates
   ids: KEGG R08079; MetaCyc RXN-4542
33. dihydrozeatin + NADP+ = zeatin + NADPH + H+
   enzyme: zeatin reductase (EC 1.3.1.69)
   note: natural substrates
   ids: KEGG R05702; MetaCyc ZEATIN-REDUCTASE-RXN; BRENDA BR40541
34. cis-Zeatin riboside + H2O <=> cis-Zeatin + D-Ribose
   enzyme: no enzyme assigned
   note: natural substrates
   ids: KEGG R08080; MetaCyc RXN-4541
Gene names in square brackets are Swiss-Prot proteins with that EC number.

Pathway: Zeatin biosynthesis (KEGG pathway; reactions matched in BKMS-react)